Pathway figure: Systematic Bioinformatic Analysis of the miRNA Pathway in Inborn Errors of Amino Acid Metabolism Disorders
Paper: A Systematic Bioinformatic Analysis of the miRNA Pathway in Inborn Errors of Amino Acid Metabolism Disorders. Harun Bayrak, et al. Mol Syndromol. 2026 Mar 11;NA(NA). PMC13105711, F6
Candidate Homo sapiens genes, from OCR of the figure and alias matching: PHGDH, GCSH, DLD, AMT, GLDC, PSAT1, PSPH

Caption: Serine synthesis pathway (a) and glycine-cleavage system (b) associated miRNAs
